One subsystem of iCstrKCNa01FB23 (BioModels MODEL2304270005), a genome-scale metabolic model of Corynebacterium striatum: 1 reaction and 1 gene.

1. Hexokinase (D-glucose:ATP), EC 2.7.1.2
   ATP + D-Glucose → ADP + D-Glucose 6-phosphate + H+  (cytosol)
   Genes: WP_086891043

Subsystem: Neomycin, kanamycin and gentamicin biosynthesis